Cefoperazone
organism not stated, Comparative Toxicogenomics Database, MeSH D002438

Effects on cell and tissue processes:
- Cefoperazone results in decreased leukocyte chemotaxis, in Neutrophils (PMID 12041742)
